Type: chemical
Organism: Homo sapiens

Targets:
1. [this chemical] down-regulates AR by chemical inhibition. Other

Regulator: N-[4-cyano-3-(trifluoromethyl)phenyl]-3-(4-fluorophenyl)sulfonyl-2-hydroxy-2-methylpropanamide
Identifier: CHEBI:91617